Pathway: thiamine diphosphate biosynthesis
Organism: Aeromonas salmonicida (strain A449)

Class: Cofactor biosynthesis

Member: Thiazole synthase, gene thiG (ASA_3901), UniProt A4SSI2, EC 2.8.1.10
  [ThiS sulfur-carrier protein]-C-terminal-Gly-aminoethanethioate + 2-iminoacetate + 1-deoxy-D-xylulose 5-phosphate = [ThiS sulfur-carrier protein]-C-terminal Gly-Gly + 2-[(2R,5Z)-2-carboxy-4-methylthiazol-5(2H)-ylidene]ethyl phosphate + 2 H2O + H(+) [RHEA:26297]
  Location: Cytoplasm
  Function: Catalyzes the rearrangement of 1-deoxy-D-xylulose 5-phosphate (DXP) to produce the thiazole phosphate moiety of thiamine. Sulfur is provided by the thiocarboxylate moiety of the carrier protein ThiS. In vitro, sulfur can be provided by H(2)S.
  Evidence for the pathway: by sequence model
Member: tRNA sulfurtransferase, gene thiI (ASA_2665), UniProt A4SP64, EC 2.8.1.4
  [ThiI sulfur-carrier protein]-S-sulfanyl-L-cysteine + a uridine in tRNA + 2 reduced [2Fe-2S]-[ferredoxin] + ATP + H(+) = [ThiI sulfur-carrier protein]-L-cysteine + a 4-thiouridine in tRNA + 2 oxidized [2Fe-2S]-[ferredoxin] + AMP + diphosphate [RHEA:24176]
  [ThiS sulfur-carrier protein]-C-terminal Gly-Gly-AMP + S-sulfanyl-L-cysteinyl-[cysteine desulfurase] + AH2 = [ThiS sulfur-carrier protein]-C-terminal-Gly-aminoethanethioate + L-cysteinyl-[cysteine desulfurase] + A + AMP + 2 H(+) [RHEA:43340]
  Location: Cytoplasm
  Evidence for the pathway: by sequence model
